MNXR129531: beta-lactamase

Reaction: CGP-31523A + H2O = Substituted beta-amino acid
Not balanced or not checked.
EC numbers: 3.5.2.6 (beta-lactamase)

The same reaction in each source database:
- SABIO-RK 10222: H2O + CGP-31523A = Substituted beta-amino acid
